# Bumetanide Diruretic Action Pathway (SMP0124517, PW125998)

Organism: Homo sapiens
Category: Drug Action

## Summary
Bumetanide is a loop diuretic drug, administered orally or intravenously the treatment of edema associated with congestive heart failure, hepatic and renal disease including the nephrotic syndrome. It targets the nephrons of the kidney, mainly the ascending limb of the loop of henle. The basolateral membrane of the ascending loop of henle contains the Na+/K+ ATPase, Cl- channel and K+/Cl- co-transporter which are essential for the function for ion and water reabsorption. The Na+/K+ ATPase pumps Na+ from the cell into the peritubular fluid and K+ from the peritubular fluid into the cell. The K+/Cl- co-transporter moves K+ and Cl- from the cell into the peritubular fluid and the Cl- channel transports Cl- from the cell into the peritubular fluid. The apical membrane contains the Na+/K+/2Cl- co-transporter (NKCC2) and the K+ channel. The NCKCC2 is responsible for reabsorption Na+, K+ and Cl- from the lumen into the cells of the loop of henle. The K+ channel transports K+ from the cells back into the lumen. Bumetanide is transported from the capillaries into the cells of the loop of henle then transported from the cell into the lumen. Bumetanide binds to NKCC2 transporter and inhibits it, preventing Na+, K+ and Cl- reabsorption from the lumen. The concentration of these ions builds up in the lumen, decreasing the slope of the concentration gradient between the cells and the lumen. Since water reabsorption is linked to ion reabsorption, water reabsorption is also decreased, resulting in a greater volume of water being excreted in urine. This is relieves symptoms such as swelling/ edema in patients. Side effects such as peeing more than normal, feeling thirsty and dry mouth, losing a bit of weight (as your body loses water), headaches, feeling confused or dizzy, muscle cramps or weak muscles may occur when taking bumetanide.

## Proteins
Sodium/potassium-transporting ATPase subunit beta-1 (ATP1B1, P05026); Sodium/potassium-transporting ATPase subunit gamma (FXYD2, P54710); Sodium/potassium-transporting ATPase subunit beta-3 (ATP1B3, P54709); Solute carrier family 12 member 1 (SLC12A1, Q13621); Sodium/potassium-transporting ATPase subunit alpha-3 (ATP1A3, P13637); Sodium/potassium-transporting ATPase subunit beta-2 (ATP1B2, P14415); Solute carrier family 12 member 6 (SLC12A6, Q9UHW9); Potassium channel subfamily K member 1 (KCNK1, O00180); Chloride channel protein ClC-Ka (CLCNKA, P51800); Solute carrier family 22 member 8 (SLC22A8, Q8TCC7); Sodium/potassium-transporting ATPase subunit alpha-2 (ATP1A2, P50993); Sodium/potassium-transporting ATPase subunit alpha-4 (ATP1A4, Q13733); Sodium/potassium-transporting ATPase subunit alpha-1 (ATP1A1, P05023)

## Compounds and other labels in the diagram
Bumetanide; Chloride ion; Potassium; Sodium; Water

## References
PMID 2430951, PMID 7536695, PMID 14702039, PMID 12953268, PMID 12539047, PMID 15174025, PMID 22842232